Regulator: NCOA2 (nuclear receptor coactivator 2)
Species: Homo sapiens
Database: CollecTRI2
Regulator class: DNA-binding transcription factor
Content: signed links from curated resources and from text mining of abstracts (ExTRI2); counts in brackets are statements of an increase or a decrease

Activated targets (64):
- FGB (fibrinogen beta chain): ExTRI2, GEREDB (2 up, 0 down); PMID 11418615
- CADM4 (cell adhesion molecule 4): ExTRI2; PMID 28273073
- CARM1 (coactivator associated arginine methyltransferase 1): ExTRI2; PMID 33593309
- CLOCK (clock circadian regulator): ExTRI2; PMID 24529706
- ESRRG (estrogen related receptor gamma): NTNU Curated; PMID 19690166
- ARID4A (AT-rich interaction domain 4A): ExTRI2; PMID 16873370
- IL1B (interleukin 1 beta): ExTRI2; PMID 35597525
- HNF1A (HNF1 homeobox A): GEREDB; PMID 9812974
- RUNX2 (RUNX family transcription factor 2): ExTRI2; PMID 35964415
- NR0B2 (nuclear receptor subfamily 0 group B member 2): ExTRI2; PMID 28273073
- PDGFRA (platelet derived growth factor receptor alpha): ExTRI2; PMID 35342947
- OXT (oxytocin/neurophysin I prepropeptide): ExTRI2, TFactS; PMID 11574541
- CEBPB (CCAAT enhancer binding protein beta): ExTRI2; PMID 10555723
- CYP1A1 (cytochrome P450 family 1 subfamily A member 1): ExTRI2; PMID 12024042, 18842620
- STRA6 (signaling receptor and transporter of retinol STRA6): ExTRI2; PMID 30325183
- POMC (proopiomelanocortin): ExTRI2 (3 up, 2 down); PMID 34879284, 17652218, 12970370, 19321449
- COL2A1 (collagen type II alpha 1 chain): GEREDB; PMID 20346402
- PPARA (peroxisome proliferator activated receptor alpha): ExTRI2, NTNU Curated; PMID 24811170, 31851938
- PDGFB (platelet derived growth factor subunit B): ExTRI2; PMID 35342947
- TAS2R64P (taste 2 receptor member 64, pseudogene): ExTRI2 (2 up, 0 down); PMID 12403846, 11818499
- NR1D1 (nuclear receptor subfamily 1 group D member 1): ExTRI2; PMID 12114512
- BECN1 (beclin 1): ExTRI2 (2 up, 0 down); PMID 27462784, 10555723
- TCF23 (transcription factor 23): ExTRI2; PMID 24571987
- EGFR (epidermal growth factor receptor): ExTRI2; PMID 37936359
- ESR1 (estrogen receptor 1): ExTRI2 (3 up, 1 down); PMID 20678994, 11818499, 23936147, 17194583, 12630920
- TSC22D3 (TSC22 domain family member 3): ExTRI2; PMID 16239257
- CD80 (CD80 molecule): ExTRI2; PMID 35597525
- ARG1 (arginase 1): ExTRI2; PMID 37291976
- ESRRA (estrogen related receptor alpha): ExTRI2 (2 up, 0 down); PMID 19264843
- NR1I3 (nuclear receptor subfamily 1 group I member 3): ExTRI2 (2 up, 0 down); PMID 17950690, 29101097
- PFKFB3 (6-phosphofructo-2-kinase/fructose-2,6-biphosphatase 3): ExTRI2 (2 up, 0 down); PMID 24204309
- LPCAT1 (lysophosphatidylcholine acyltransferase 1): ExTRI2; PMID 27629593
- PLAC1 (placenta associated 1): ExTRI2, NTNU Curated; PMID 24304549
- RASEF (RAS and EF-hand domain containing): ExTRI2; PMID 30941313
- SERPINE1 (serpin family E member 1): GEREDB, NTNU Curated; PMID 16423881
- CCND1 (cyclin D1): ExTRI2 (2 up, 0 down); PMID 22581837, 37936359
- MAPK1 (mitogen-activated protein kinase 1): ExTRI2; PMID 30941313
- ATG7 (autophagy related 7): ExTRI2; PMID 10555723
- PGR (progesterone receptor): ExTRI2; PMID 20678994, 30325183
- TFF1 (trefoil factor 1): ExTRI2; PMID 23936147, 11574541
- PPARD (peroxisome proliferator activated receptor delta): GOA; PMID 15001550
- NOS2 (nitric oxide synthase 2): ExTRI2; PMID 35597525
- PPARGC1A (PPARG coactivator 1 alpha): ExTRI2 (3 up, 0 down); PMID 37540802
- CD40 (CD40 molecule): ExTRI2; PMID 35597525
- VCAM1 (vascular cell adhesion molecule 1): ExTRI2; PMID 35597525
- CD38 (CD38 molecule): ExTRI2, GEREDB (2 up, 0 down); PMID 19805480, 35597525
- VEGFA (vascular endothelial growth factor A): ExTRI2 (3 up, 0 down); PMID 29127200
- CEBPA (CCAAT enhancer binding protein alpha): ExTRI2; PMID 10555723
- ERAL1 (Era like 12S mitochondrial rRNA chaperone 1): ExTRI2; PMID 11250900
- SFTPB (surfactant protein B): ExTRI2, GEREDB (2 up, 0 down); PMID 10617585
- CXADR (CXADR cell adhesion molecule): ExTRI2; PMID 17950690
- LYVE1 (lymphatic vessel endothelial hyaluronan receptor 1): ExTRI2 (4 up, 0 down); PMID 11051047, 11577103, 17011702
- CYP3A4 (cytochrome P450 family 3 subfamily A member 4): NTNU Curated; PMID 18299335
- IL6 (interleukin 6): ExTRI2; PMID 35597525
- SOX9 (SRY-box transcription factor 9): ExTRI2; PMID 37212282
- AR (androgen receptor): ExTRI2, TRRUST, GEREDB, NTNU Curated (16 up, 1 down); PMID 17079484, 14662770, 16344550, 18178153, 17364555, 15983373, 16527872, 18780293 and 5 more
- SFTPA1 (surfactant protein A1): ExTRI2, GEREDB (7 up, 0 down); PMID 19264843, 27629593, 26098214, 26098207, 8090199
- PTGS2 (prostaglandin-endoperoxide synthase 2): NTNU Curated; PMID 18945810
- DKK4 (dickkopf Wnt signaling pathway inhibitor 4): ExTRI2; PMID 28273073
- KLF10 (KLF transcription factor 10): ExTRI2; PMID 18483178
- NR4A2 (nuclear receptor subfamily 4 group A member 2): ExTRI2; PMID 35704583
- RXRA (retinoid X receptor alpha): ExTRI2; PMID 11714715
- NR4A1 (nuclear receptor subfamily 4 group A member 1): ExTRI2; PMID 12082103, 19095693
- FOXP3 (forkhead box P3): ExTRI2; PMID 35704583

Repressed targets (14):
- BMAL1 (basic helix-loop-helix ARNT like 1): ExTRI2, NTNU Curated (1 up, 1 down); PMID 20211758, 24529706
- CXCL12 (C-X-C motif chemokine ligand 12): ExTRI2 (4 up, 1 down); PMID 24586072
- G6PC1 (glucose-6-phosphatase catalytic subunit 1): ExTRI2, GEREDB (1 up, 1 down); PMID 19039140, 26455881, 26970301
- HIF1A (hypoxia inducible factor 1 subunit alpha): ExTRI2; PMID 26350169
- ICAM1 (intercellular adhesion molecule 1): ExTRI2 (1 up, 1 down); PMID 35597525, 10936510
- LEP (leptin): ExTRI2 (2 up, 1 down); PMID 36923094
- NCOR1 (nuclear receptor corepressor 1): ExTRI2; PMID 14744261
- NFKBIA (NFKB inhibitor alpha): ExTRI2 (1 up, 1 down); PMID 15811852, 10936510
- NPEPPS (aminopeptidase puromycin sensitive): ExTRI2 (1 up, 1 down); PMID 18780293, 27225190
- OLIG2 (oligodendrocyte transcription factor 2): ExTRI2 (1 up, 1 down); PMID 33666281, 32770197
- RARB (retinoic acid receptor beta): NTNU Curated; PMID 16613851
- SIRT3 (sirtuin 3): ExTRI2 (0 up, 4 down); PMID 33115805
- TH (tyrosine hydroxylase): ExTRI2; PMID 11897715
- TNF (tumor necrosis factor): ExTRI2, NTNU Curated (1 up, 1 down); PMID 16483936, 35597525

Targets with no sign in the literature, given a positive sign by the database's default rules (11):
- ARF6 (ARF GTPase 6): ExTRI2; PMID 36656711
- CYP24A1 (cytochrome P450 family 24 subfamily A member 1): ExTRI2; PMID 25107568
- GRIA2 (glutamate ionotropic receptor AMPA type subunit 2): GEREDB; PMID 17121843
- HTRA1 (HtrA serine peptidase 1): ExTRI2; PMID 22277881
- KLK3 (kallikrein related peptidase 3): ExTRI2; PMID 16648561
- KLRC3 (killer cell lectin like receptor C3): ExTRI2; PMID 19744542
- MYC (MYC proto-oncogene, bHLH transcription factor): ExTRI2; PMID 34857874
- NR3C1 (nuclear receptor subfamily 3 group C member 1): ExTRI2; PMID 23132854, 17986226
- PARD6A (par-6 family cell polarity regulator alpha): ExTRI2; PMID 15677324
- PARD6B (par-6 family cell polarity regulator beta): ExTRI2; PMID 15677324
- UCP3 (uncoupling protein 3): GEREDB; PMID 21035760
